Protein-Protein interaction network and 5 identified sub-networks of TTR-mRNAs
Transcriptome analysis identified a novel 3-LncRNA regulatory network of transthyretin attenuating glucose induced hRECs dysfunction in diabetic retinopathy. Jun Shao, et al. BMC Med Genomics. 2019;12:134. PMC6794807, F5

Protein-Protein interaction network and 5 identified sub-networks of TTR-mRNAs. The protein-protein interaction (PPI) network of 813 TTR-mRNAs was constructed with Cytoscape based on information in String database. Node size indicates surrounding gene numbers (degrees). Red node edge indicates TTR-mRNAs up-regulated in TTR groups (compared with HG group) and down-regulated in HG group (compared with LG group). Blue node edge indicates TTR-mRNAs with contrary trend. The MCODE application in Cytoscape identified 5 sub-networks. TTR-mRNAs in sub-network 1 were mainly involved in ubiquitin mediated proteolysis and cell cycle, with nodes filled in green color. TTR-mRNAs in sub-network 2 (nodes filled with purple color) were well known to influence DNA replication and cell cycle. Sub-network 3 TTR-mRNAs (nodes filled with brown color) were reported to regulate mRNA splicing via spliceosome, RNA transport, protein translation and apoptosis mediated by MAPK and NFκB pathway. Sub-network 4 TTR-mRNAs exert the role of Oxidative phosphorylation regulation and filled with blue color. TTR-mRNAs filled in orange color of Sub-network 5 participated in transcriptional regulation and DNA repair

Candidate Homo sapiens genes, from OCR of the figure and alias matching: CNTRL, ASPM, TRAC, HAL, SUB1, PASK, POR, ASNS, TRIM3, HTRA2, CABYR, PPIA, GEM, ADAR, MCAT, MITF, RELA, MRPS27, GLA, AR, CLU, ADM, COCH, DSE, WRAP73, CROCC, TRA, PAN2, LSS, ADO, MADD
Candidate Mus musculus genes, from OCR of the figure and alias matching: Cntrl, Aspm, Trac, Lar, Hal, asa, Sub1, Pask, Por, Asns, Gars1, Trim3, Htra2, Cabyr, Ppia, Gem, Adar, Mcat, Mitf, Rela, te, Mrps27, Gla, Ar, Clu, Adm, Coch, Dse, Wrap73, Crocc, st, tu, Pan2, Lss, Ado, fa, sy, Mp, Madd, Om, Hm
